Bis(5'-nucleosyl)-tetraphosphatase [symmetrical] (apaH, PA0590); also called Ap4A hydrolase, Diadenosine 5',5'''-P1,P4-tetraphosphate pyrophosphohydrolase, Diadenosine tetraphosphatase

Organism: Pseudomonas aeruginosa PAO1
Location: Cytoplasmic
General function: Involved in bis(5'-nucleosyl)-tetraphosphatase (symmetrical) activity
Specific function: Hydrolyzes diadenosine 5',5'''-P1,P4-tetraphosphate to yield ADP

Metabolites:
Adenosine triphosphate; ADP; Diadenosine tetraphosphate; Guanosine diphosphate; Hydrogen ion; P1,P4-Bis(5'-guanosyl) tetraphosphate; Water

Gene Ontology:
Function: bis(5'-nucleosyl)-tetraphosphatase (symmetrical) activity; bis(5'-nucleosyl)-tetraphosphatase activity; catalytic activity; hydrolase activity; hydrolase activity, acting on acid anhydrides; hydrolase activity, acting on acid anhydrides, in phosphorus-containing anhydrides; nucleotide diphosphatase activity; pyrophosphatase activity